DIMT1
Organism: Homo sapiens
Identifier: Q9UNQ2
Protein name: Dimethyladenosine transferase

Regulation collected from pathway and interaction resources:
- STAT1 (Signal transducer and activator of transcription 1-alpha/beta) induces transcription of DIMT1 [ARACNe-GTEx, DoRothEA-A, ORegAnno, PAZAR, DoRothEA confidence A; PMID 22951020]
- hsa-miR-210-3p targets the mRNA of DIMT1 [miRTarBase; PMID 25187177]

Intercellular roles and location: intracellular